Pathway figure: Modeled mechanism by which FSH via PKA inhibits MKP3/DUSP6 to promote the accumulation of phosphorylated ERK in preantral GCs
Paper: How Protein Kinase A Activates Canonical Tyrosine Kinase Signaling Pathways To Promote Granulosa Cell Differentiation. Nathan C. Law, et al. Endocrinology. 2017 Jul 1;158(7):2043-2051. PMC5505220, Figure 3
Text mining of the figure suggests these Homo sapiens genes: EGFR, FSHR, GRB2, DUSP6

Caption: Modeled mechanism by which FSH via PKA inhibits MKP3/DUSP6 to promote the accumulation of phosphorylated ERK in preantral GCs. Schematic model, based on recent publications (, ), reflects the observation that the EGFR pathway is constitutively active in the absence of FSH, such that MEK phosphorylation is abrogated by the EGFR antagonist AG1478, the Src homology 2–domain-containing tyrosine phosphatase-2 inhibitor NSC87877, a dominant negative (S17N) RAS, and the MEK inhibitor PD98059. FSH promotes an accumulation of phosphorylated ERK, in a PKA-dependent manner, without affecting MEK phosphorylation. ERK is dephosphorylated in the absence of FSH by MKP3/DUSP6; FSH in a PKA-dependent manner inhibits this phosphatase to allow the accumulation of MEK-phosphorylated ERK that then signals to ribosomal S6 kinase-2 and Y-box-binding protein 1. Dotted line indicates that the mechanism by which PKA inhibits MKP3/DUSP6 is not known.
